# (GlcNAc)1 (Lgro-7dglcHep)1 (Man)1
KEGG glycan G07737

Properties:
  Mass: 559.5
  Composition: (GlcNAc)1 (Lgro-7dglcHep)1 (Man)1
